Organism: Homo sapiens

Regulation collected from pathway and interaction resources:
- FOXP3 (Forkhead box protein P3) regulates transcription of [this gene product] [HTRIdb; PMID 20554955]
- hsa-miR-200b-3p targets the mRNA of [this gene product] [miRTarBase, miRecords; PMID 20005803, 24412919]
- hsa-miR-141-3p targets the mRNA of [this gene product] [miRTarBase; PMID 20005803]
- hsa-miR-200a-3p targets the mRNA of [this gene product] [miRTarBase, miRecords; PMID 20005803]
- hsa-miR-200c targets the mRNA of [this gene product] [miRTarBase; PMID 20005803]
- hsa-miR-429 targets the mRNA of [this gene product] [miRTarBase, miRecords; PMID 20005803]
- Binding partners, no direction known: CTBP1 [HPRD, SPIKE; PMID 10438528, 16713569]; CTBP2 [HINT, HPRD, Lit-BM-17, SPIKE; PMID 10438528, 10801815, 16713569]; GATA1 [HPRD, Lit-BM-17, SPIKE; PMID 10438528, 16713569]; UBQLN4 [HPRD, SPIKE; PMID 16713569]

Intercellular roles and location: intracellular

Target: ZFPM2
Identifier: Q8WW38
Protein name: Zinc finger protein ZFPM2